Pathway figure: A combined computational strategy of sequence and structural analysis predicts the existence of a functional eicosanoid pathway in Drosophila melanogaster
Paper: A combined computational strategy of sequence and structural analysis predicts the existence of a functional eicosanoid pathway in Drosophila melanogaster. Michael Scarpati, et al. PLoS One. 2019;14(2):e0211897. PMC6372189, Fig 3
Text mining of the figure suggests these Homo sapiens genes: ALOX15B, ALOX12, ALOX15, ALOX5

Caption: A graphical overview of fly candidates in the putative pathway shown alongside the human enzymes as well as superposed with it. Boxed names represent the intermediates or end products (Red: Prostaglandins; Blue: Thromboxanes; Green: Leukotrienes; Yellow: HETEs). Enzymes for which orthologs could not be identified are represented by dashed ovals. The three candidate groups are marked next to the enzymes in a similar manner as : high-confidence (regular font; Group 1), mid-range (underlined; Group 2), and distant (italicized and bold font; Group 3).
